Pathway: exopolysaccharide EPS I biosynthesis
Organism: Ralstonia solanacearum (Pseudomonas solanacearum)

Class: Glycan metabolism

Member: Probable UDP-N-acetylglucosamine 2-epimerase, gene epsC, UniProt P52641, EC 5.1.3.14
  UDP-N-acetyl-alpha-D-glucosamine = UDP-N-acetyl-alpha-D-mannosamine [RHEA:17213]
  Location: Cytoplasm
